One subsystem of Koduru2022 - Lactococcus lactis subsp. cremoris MG1363 (BioModels MODEL2210190011), a genome-scale metabolic model of Lactococcus lactis: 10 reactions and 9 genes.

- ATP + Deoxyribose => 2 Deoxy D ribose 5 phosphate + ADP + H in the cytosol. Deoxyribokinase (EC 2.7.1.15), encoded by COBRAProtein199 [LLMG_RS04050].
- ATP + D-Gluconate => 6 Phospho D gluconate + ADP + H in the cytosol. gluconokinase (EC 2.7.1.12), encoded by COBRAProtein286 [LLMG_RS12400].
- 6 Phospho D gluconate + NAD+ => CO2 + Nicotinamide adenine dinucleotide reduced + D-Ribulose 5-phosphate in the cytosol. phosphogluconate dehydrogenase, encoded by COBRAProtein416 [LLMG_RS03045].
- alpha D Ribose 5 phosphate <=> D-Ribulose 5-phosphate in the cytosol. ribose 5 phosphate isomerase (EC 5.3.1.6), encoded by COBRAProtein503 [LLMG_RS12615] or COBRAProtein502 [LLMG_RS04880].
- ATP + D-Ribose => ADP + H + alpha D Ribose 5 phosphate in the cytosol. ribokinase (EC 2.7.1.15), encoded by COBRAProtein199 [LLMG_RS04050].
- ATP + alpha D Ribose 5 phosphate <=> AMP + H + 5 Phospho alpha D ribose 1 diphosphate in the cytosol. phosphoribosylpyrophosphate synthetase (EC 2.7.6.1), encoded by COBRAProtein469 [LLMG_RS08760] or COBRAProtein470 [LLMG_RS10225].
- alpha D Ribose 5 phosphate + D-Xylulose 5-phosphate <=> Glyceraldehyde 3 phosphate + Sedoheptulose 7 phosphate in the cytosol. transketolase (EC 2.2.1.1), encoded by COBRAProtein526 [LLMG_RS04440].
- D Erythrose 4 phosphate + D-Xylulose 5-phosphate <=> D Fructose 6 phosphate + Glyceraldehyde 3 phosphate in the cytosol. transketolase (EC 2.2.1.1), encoded by COBRAProtein526 [LLMG_RS04440].
- 2 Dehydro 3 deoxy D gluconate + ATP => 2 Dehydro 3 deoxy D gluconate 6 phosphate + ADP + H in the cytosol. 2-dehydro-3-deoxygluconokinase (EC 2.7.1.178, 2.7.1.45), encoded by COBRAProtein199 [LLMG_RS04050].
- L-Xylulose 5-phosphate <=> L-Ribulose 5-phosphate in the cytosol. L ribulose 5 phosphate 3 epimerase (EC 5.-.-.-, 5.1.3.22), encoded by COBRAProtein241 [LLMG_RS11215].

Subsystem: Pentose phosphate pathway